TGIF1 (TGFB induced factor homeobox 1)
Homo sapiens, TRRUST v2

Content: regulatory links found by sentence-based text mining and checked by hand

Repressed targets (2):
- SOX3 (SRY-box transcription factor 3): PMID 22293114
- SERPINE1 (serpin family E member 1): PMID 19524896
